A KEGG ortholog group

Functional classification:
  KEGG Orthology (KO) > Brite Hierarchies > Protein families: genetic information processing > Chaperones and folding catalysts
  Enzymes > 5. Isomerases > 5.2  cis-trans-Isomerases > 5.2.1  cis-trans Isomerases (only sub-subclass identified to date) > 5.2.1.8  peptidylprolyl isomerase
  Chaperones and folding catalysts > Protein folding catalysts > Peptidyl prolyl isomerase > FKBP

Name of this ortholog: FKBP-type peptidyl-prolyl cis-trans isomerase FkpA
KEGG ortholog K03772
Symbol: fkpA
EC: 5.2.1.8

Genes in model organisms:
  Escherichia coli K-12 MG1655: fkpA

Cross-references:
  COG: COG0545
  GO: 0003755

References:
  Ruiz-Perez F et al. Interaction of FkpA, a peptidyl-prolyl cis/trans isomerase with EspP autotransporter protein. Gut Microbes 1:339-344 (2010) doi:10.4161/gmic.1.5.13436
